Hedgehog-GLI pathway in embryonic development and cancer: implications for pulmonary oncology therapy
The Hedgehog-GLI pathway in embryonic development and cancer: implications for pulmonary oncology therapy. Leonel Armas-López, et al. Oncotarget. 2017 Sep 1;8(36):60684-60703. PMC5601171, F3

(A) The non-canonical activation of GLI-1/2 through Rack1 kinase has recently been described, bypassing pathway activation deficiencies through the binding of the SHH ligand to the PTCH receptor. (B) Through the canonic activation mechanism of the Hh pathway, diverse strategies have been designed to achieve the selective inhibition of the SMO protein. The patented molecules have been employed to generate a downstream inhibition of the Hh pathway, through the use of these compounds new pre-clinical and clinical trials have been developed, contributing to the survival increase of patients diagnosed with diverse epithelial type neoplasms.

Possible Homo sapiens genes, matched automatically to the figure's text: SHH, SMO, MTOR, GLI2, GLI3, PTCH1, FOXM1, ABCG2, SOX2, RACK1, GLI1, GLA
